4-Hydroxymethylsalicylaldehyde
KEGG compound C14108
Also called: 2-Hydroxy-4-hydroxymethyl-benzaldehyde

Properties
Formula: C8H8O3
Exact mass: 152.0473
Mol weight: 152.1473

Reactions
2-Hydroxy-4-hydroxymethylbenzalpyruvate + H2O <=> 4-Hydroxymethylsalicylaldehyde + Pyruvate (R06934, EC 4.2.1.-)
4-Hydroxymethylsalicylaldehyde + NAD+ + H2O <=> 4-Hydroxymethylsalicylate + NADH + H+ (R06935, EC 1.2.1.-)

Pathways
Naphthalene degradation (map00626)
Microbial metabolism in diverse environments (map01120)

Cross-references
CAS: 156605-23-1
PubChem: 854344
ChEBI: 20414
NIKKAJI: J2.787.880F
